Regulon: PerR regulon
Organism: Synechocystis sp. PCC 6803
Source: RegPrecise 3
Regulator type: Transcription factor
Regulation mode: repressor
Size: 2 genes in 2 operons
Method: comparative genomics reconstruction; positions are relative to the first gene's start codon
Biological process: Peroxide stress response
Effector: Manganese ion, (Mn2+)
Regulator family: FUR
Regulator locus tag: slr1738
Regulog: PerR - Cyanobacteria

Regulated operons:
- perR. Sites: TCAGAATAGTTCTGA at -233 (score 5.3); TTATAATTATTCTAT at -181 (score 4.8). Genes: perR (slr1738): Peroxide stress response transcriptional regulator, Fur family.
- ahpC. Sites: ATAGAATAATTATAA at -144 (score 4.7); TCAGAACTATTCTGA at -92 (score 5.4). Genes: ahpC (sll1621): Peroxiredoxin.
